Pathway figure: Structures of the terpenoids with anticancer activities related to inhibition of the JAK/STAT pathwa
Paper: Targeting the JAK/STAT Signaling Pathway Using Phytocompounds for Cancer Prevention and Therapy. Sankhadip Bose, et al. Cells. 2020 Jun;9(6):1451. PMC7348822, F3
